MNXR152487: RXN-8936.c

Reaction: H(+) (MNXM1) + (-)-medicarpin (MNXM731364) + NADPH (MNXM738702) = NADP(+) (MNXM5) + (+)-vestitol (MNXM739703)
Mass and charge balanced.
Compounds:
- H(+) (MNXM1; mnx:PROTON), H, charge 1, SMILES [H+]
- (-)-medicarpin (MNXM731364; chebi:100), C16H14O4, charge 0, SMILES COC1=CC=C2C(=C1)O[C@H]1C3=C(C=C(O)C=C3)OC[C@@H]21
- NADPH (MNXM738702; chebi:57783), C21H26N7O17P3, charge -4, SMILES NC(=O)C1=CN([C@@H]2O[C@H](COP(=O)([O-])OP(=O)([O-])OC[C@H]3O[C@@H](N4C=NC5=C4N=CN=C5N)[C@H](OP(=O)([O-])[O-])[C@@H]3O)[C@@H](O)[C@H]2O)C=CC1
- NADP(+) (MNXM5; chebi:58349), C21H25N7O17P3, charge -3, SMILES NC(=O)C1=CC=C[N+]([C@@H]2O[C@H](COP(=O)([O-])OP(=O)([O-])OC[C@H]3O[C@@H](N4C=NC5=C4N=CN=C5N)[C@H](OP(=O)([O-])[O-])[C@@H]3O)[C@@H](O)[C@H]2O)=C1
- (+)-vestitol (MNXM739703; chebi:9971), C16H16O4, charge 0, SMILES COC1=CC(O)=C([C@H]2COC3=CC(O)=CC=C3C2)C=C1
EC numbers: 1.3.1; 1.3.1.-

The same reaction in each source database:
- MetaCyc RXN-8936: H+ + (-)-medicarpin + NADPH => (-)-vestitol + NADP+
- ModelSEED rxn25242 (RXN-8936.c): NADPH + H+ + (-)-Medicarpin = NADP + Vestitol
